# Folic acid Drug Metabolism Action Pathway (PW144295)

Organism: Homo sapiens
Category: Drug Action

## Compounds and other labels in the diagram
Folic acid